Caption: Step-by-step procedure to identify potential GSL genes involved in the GSL biosynthetic pathway.
Paper: Potential Arabidopsis thaliana glucosinolate genes identified from the co-expression modules using graph clustering approach. Sarahani Harun, et al. PeerJ. 2021;9:e11876. PMC8349163, F1
Pathway figure: Step-by-step procedure to identify potential GSL genes involved in the GSL biosynthetic pathway
